# Calcium signaling (viruses and bacteria)
KEGG network variation map nt06120, Homo sapiens
Category: 

Members
- EGF-EGFR-PLCG-calcineurin signaling pathway (N00147): EGF -> EGFR -> PLCG -> IP3 -> Ca2+ -> CALM == CN -> NFAT
- KSHV K1 to PLCG-calcineurin signaling pathway (N00180): K1 -> PLCG2
- KSHV K15 to PLCG-calcineurin signaling pathway (N00172): K15 -> PLCG1
- BCR-PLCG-Calcineurin signaling pathway (N00487): IGH -> (LYN,SYK) -> (BTK,BLNK) -> PLCG2 -> IP3 -> Ca2+ -> CALM == CN -> NFAT
- EBV LMP2A to BCR signaling pathway (N00488): (LMP2A+NEDD4) -| (LYN,SYK)
- HTLV-1 p12 to calcineurin signaling pathway (N00490): P12 == (CALR,CANX) -> Ca2+
- TCR-PLCG-ITPR signaling pathway (N01106): (TCR+CD3+CD4) -> (LCK,FYN,ZAP70) -> (SLP76+GADS+LAT+VAV) -> PLCG -> IP3 -> ITPR -> Ca2+(cyto)
- Yersinia YopH to TCR-NFAT signaling pathway (N01107): YopH -| LCK
- Yersinia YopH to TCR-NFAT signaling pathway (N01108): YopH -| (SLP76,LAT,VAV)
